Organism: Mycobacteroides abscessus (strain ATCC 19977 / DSM 44196 / CCUG 20993 / CIP 104536 / JCM 13569 / NCTC 13031 / TMC 1543 / L948) (Mycobacterium abscessus)

Sub-pathway: 5-amino-1-(5-phospho-D-ribosyl)imidazole-4-carboxamide from 5-amino-1-(5-phospho-D-ribosyl)imidazole-4-carboxylate
Step 1 of 2: Phosphoribosylaminoimidazole-succinocarboxamide synthase, gene purC (MAB_0689), UniProt B1MHW4, EC 6.3.2.6
  5-amino-1-(5-phospho-D-ribosyl)imidazole-4-carboxylate + L-aspartate + ATP = (2S)-2-[5-amino-1-(5-phospho-beta-D-ribosyl)imidazole-4-carboxamido]succinate + ADP + phosphate + 2 H(+) [RHEA:22628]
  Evidence for the pathway: by sequence model

Sub-pathway: N(2)-formyl-N(1)-(5-phospho-D-ribosyl)glycinamide from N(1)-(5-phospho-D-ribosyl)glycinamide (formate route)
Step 1 of 1: Formate-dependent phosphoribosylglycinamide formyltransferase, gene purT (MAB_1191c), UniProt B1MKI7, EC 6.3.1.21
  N(1)-(5-phospho-beta-D-ribosyl)glycinamide + formate + ATP => N(2)-formyl-N(1)-(5-phospho-beta-D-ribosyl)glycinamide + ADP + phosphate + H(+) [RHEA:24829]
  Function: Involved in the de novo purine biosynthesis. Catalyzes the transfer of formate to 5-phospho-ribosyl-glycinamide (GAR), producing 5-phospho-ribosyl-N-formylglycinamide (FGAR). Formate is provided by PurU via hydrolysis of 10-formyl-tetrahydrofolate.
  Evidence for the pathway: by sequence model

Sub-pathway: 5-amino-1-(5-phospho-D-ribosyl)imidazole from N(2)-formyl-N(1)-(5-phospho-D-ribosyl)glycinamide
Step 1 of 2: Phosphoribosylformylglycinamidine synthase subunit PurL, gene purL (MAB_0707), UniProt B1MHY1, EC 6.3.5.3
  N(2)-formyl-N(1)-(5-phospho-beta-D-ribosyl)glycinamide + L-glutamine + ATP + H2O = 2-formamido-N(1)-(5-O-phospho-beta-D-ribosyl)acetamidine + L-glutamate + ADP + phosphate + H(+) [RHEA:17129]
  Location: Cytoplasm
  Function: Part of the phosphoribosylformylglycinamidine synthase complex involved in the purines biosynthetic pathway. Catalyzes the ATP-dependent conversion of formylglycinamide ribonucleotide (FGAR) and glutamine to yield formylglycinamidine ribonucleotide (FGAM) and glutamate. The FGAM synthase complex is composed of three subunits. PurQ produces an ammonia molecule by converting glutamine to glutamate. PurL transfers the ammonia molecule to FGAR to form FGAM in an ATP-dependent manner. PurS interacts with PurQ and PurL and is thought to assist in the transfer of the ammonia molecule from PurQ to PurL.
  Evidence for the pathway: by sequence model

Pathway: IMP biosynthesis via de novo pathway (purine metabolism) in Mycobacteroides abscessus (strain ATCC 19977 / DSM 44196 / CCUG 20993 / CIP 104536 / JCM 13569 / NCTC 13031 / TMC 1543 / L948) (Mycobacterium abscessus).
